Reaction: decanoyl-CoA (MNXM1092836) + NADH (MNXM10) + acetyl-CoA (MNXM1104266) + H(+) (MNXM1) = (2E)-dodecenoyl-CoA (MNXM1104661) + CoA (MNXM727276) + NAD(+) (MNXM8) + H2O (WATER)
Mass and charge balanced.

The same reaction in each source database:
- BiGG: Acetyl-CoA + Decanoyl-CoA (n-C10:0CoA) + H+ + Nicotinamide adenine dinucleotide - reduced = Coenzyme A + Trans-Dodec-2-enoyl-CoA + H2O H2O + Nicotinamide adenine dinucleotide
- VMH: Nicotinamide adenine dinucleotide + Coenzyme A + Water + trans-Dodec-2-enoyl-CoA => h + Nicotinamide adenine dinucleotide - reduced + Acetyl-CoA + Decanoyl-CoA (n-C10:0CoA)

Names: Fatty Acid Beta Xoidation (C12:1->C10), Peroxisomal

Source identifiers: BiGG FAOXC121C10x, VMH FAOXC121C10x
MetaNetX MNXR157327
